Pathway figure: Scheme for producing fatty acid-derived biofuels in yeast
Paper: Metabolic engineering of yeast to produce fatty acid-derived biofuels: bottlenecks and solutions. Jiayuan Sheng, et al. Front Microbiol. 2015;6:554. PMC4459083, Figure 1
Candidate Homo sapiens genes, from OCR of the figure and alias matching: PAH, ITC1, FAS, PDC

Caption: Overview of the scheme for producing fatty acid-derived biofuels in yeast. The pathways shown in blue indicate the design and construction of acetyl-CoA overproducing yeast strains. In S. cerevisiae, pyruvate dehydrogenase complex (PDH) was natively used to produce acetyl-CoA in mitochondria, while pyruvate decarboxylase (PDC) was used to produce acetyl-CoA in cytosol. The competing pathways, glycerophosphate dehydrogenase (GPD) for glycerol production and alcohol dehydrogenase (ADH) for ethanol formation, were inactivated to redirect the glycolytic fluxes to acetyl-CoA biosynthesis. Heterologous pathways, including cytosolic pyruvate dehydrogenase, PFL, pyruvate:formate lyase; PFO, pyruvate:ferrodoxin oxidoreductase; PNO, pyruvate:NADP+ oxidoreductase; engineered PDH-bypass pathway, ACL, ATP-dependent citrate lyase; A-ALD, acetylating aldehyde dehydrogenase; and PK, phosphoketolase pathway were introduced to enhance the acetyl-CoA level in the cytosol of yeast. The pathways shown in orange indicate the regulation of fatty acid biosynthesis by SNF1 that down-regulates ACC1 activity, and a cluster of repressors of inositol-1-phosphate synthase (INO1), in the phospholipid metabolism. The pathways shown in green indicate the efforts on improving the supply of NADPH by overexpressing the malic enzyme and NADP-GAP dehydrogenase (NADP-GAPDH) encoded by GDP1.
